A biochemical reaction

[Equation]
L-Tyrosine + S-Adenosyl-L-methionine + Reduced acceptor <=> Iminoglycine + 4-Cresol + 5'-Deoxyadenosine + L-Methionine + Acceptor

[Compounds]
- S-Adenosyl-L-methionine (C00019, C15H22N6O5S)
- Acceptor (C00028)
- Reduced acceptor (C00030)
- L-Methionine (C00073, C5H11NO2S)
- L-Tyrosine (C00082, C9H11NO3)
- 4-Cresol (C01468, C7H8O)
- 5'-Deoxyadenosine (C05198, C10H13N5O3)
- Iminoglycine (C15809, C2H3NO2)

[Substrate-product pairs]
- S-Adenosyl-L-methionine / L-Methionine (RC00021)
- L-Tyrosine / 4-Cresol (RC01434)
- L-Tyrosine / Iminoglycine (RC03095)

[Pathways]
- Thiamine metabolism (map00730)
- Metabolic pathways (map01100)
- Biosynthesis of cofactors (map01240)

[Modules]
- Thiamine biosynthesis, prokaryotes, AIR (+ DXP/tyrosine) => TMP/TPP (M00127)

The reaction described above: L-tyrosine 4-methylphenol-lyase (2-iminoacetate-forming)
KEGG reaction R10246

[Enzymes]
- 2-iminoacetate synthase (EC 4.1.99.19)

[Orthologs]
- 2-iminoacetate synthase (thiH, K03150): E. coli thiH

[Comment]
- radical SAM

[Cross-references]
- RHEA: 26364
